A pathway in Homo sapiens.

Interactions (the order is not curated; it follows the arrows of the diagram):
1. KE12: Acetylcholinesterase (AchE) Inhibition is linked to [Biogenic amine synthesis]
2. KE12: Acetylcholinesterase (AchE) Inhibition -> KE10: Acetylcholine accumulation in synapses
3. KE10: Acetylcholine accumulation in synapses is linked to [Acetylcholine synthesis]
4. KE10: Acetylcholine accumulation in synapses -> KE1602: Increased Muscarinic Acetylcholine Receptors
5. KE1602: Increased Muscarinic Acetylcholine Receptors -> KE1623: Occurrence, Focal Seizure
6. KE1623: Occurrence, Focal Seizure is linked to [Sodium channel in epilepsy]
7. KE1623: Occurrence, Focal Seizure -> KE1350: Increased, glutamate
8. KE1350: Increased, glutamate is linked to [Neuroinflammation and glutamatergic signaling]
9. KE1350: Increased, glutamate -> KE388: Overactivation, NMDARs
10. KE388: Overactivation, NMDARs is linked to [GABA and glutamate signalling in epileptogenesis]
11. KE388: Overactivation, NMDARs -> KE1788: Status epilepticus
12. KE388: Overactivation, NMDARs -> KE389: Increased, Intracellular Calcium overload
13. KE1788: Status epilepticus -> KE1350: Increased, glutamate
14. KE1788: Status epilepticus is linked to [GABA and glutamate signalling in epileptogenesis]
15. KE1788: Status epilepticus -> KE389: Increased, Intracellular Calcium overload
16. KE389: Increased, Intracellular Calcium overload -> KE55: Increase, Cell injury/death
17. KE55: Increase, Cell injury/death is linked to [Apoptosis modulation and signaling]
18. KE55: Increase, Cell injury/death is linked to [Nanomaterial induced apoptosis]
19. KE55: Increase, Cell injury/death is linked to [Apoptosis]
20. KE55: Increase, Cell injury/death -> KE352: N/A, Neurodegeneration
21. KE352: N/A, Neurodegeneration is linked to [Involvement of δ-secretase in neurodegenerative diseases]

Pathway name: Acetylcholinesterase inhibition leading to neurodegeneration
Organism: Homo sapiens. WikiPathways WP5696.
Classified as: brain disease pathway; status epilepticus; neuron

Molecular Adverse Outcome Pathway for AOP 281, "Acetylcholinesterase Inhibition Leading to Neurodegeneration". Key Event nodes and the relationships between them are from AOP-Wiki RDF 97191db (2026-08-01); the green pathway nodes are the molecular pathways mapped to each Key Event and approved in the molAOP Builder (snapshot 2026-08-13).

Linked pathways: Apoptosis modulation and signaling; Nanomaterial induced apoptosis; Biogenic amine synthesis; GABA and glutamate signalling in epileptogenesis; Sodium channel in epilepsy; Apoptosis; Neuroinflammation and glutamatergic signaling; Involvement of δ-secretase in neurodegenerative diseases; Acetylcholine synthesis
Notes on components:
- [Apoptosis modulation and signaling]: molAOP Builder mapping: high confidence, responsive connection; assessment relationship=responsive, basis=known, specificity=includes, coverage=keysteps; approved 2026-07-29T16:51:24.932844
- [Nanomaterial induced apoptosis]: molAOP Builder mapping: high confidence, other connection; assessment relationship=None, basis=None, specificity=None, coverage=None; approved 2026-01-13T13:14:59
- [Biogenic amine synthesis]: molAOP Builder mapping: high confidence, causative connection; assessment relationship=causative, basis=known, specificity=includes, coverage=keysteps; approved 2026-07-29T17:32:12.662914
- [GABA and glutamate signalling in epileptogenesis]: molAOP Builder mapping: high confidence, other connection; assessment relationship=bidirectional, basis=known, specificity=includes, coverage=keysteps; approved 2026-08-10T08:09:38.887353
- [Sodium channel in epilepsy]: molAOP Builder mapping: medium confidence, other connection; assessment relationship=bidirectional, basis=likely, specificity=includes, coverage=minor; approved 2026-08-11T11:51:13.301114
- [GABA and glutamate signalling in epileptogenesis]: molAOP Builder mapping: high confidence, causative connection; assessment relationship=causative, basis=known, specificity=includes, coverage=keysteps; approved 2026-08-13T12:31:54.223415
- [Apoptosis]: molAOP Builder mapping: high confidence, causative connection; assessment relationship=None, basis=None, specificity=None, coverage=None; approved 2026-03-04T15:40:06.892136
- [Neuroinflammation and glutamatergic signaling]: molAOP Builder mapping: high confidence, causative connection; assessment relationship=causative, basis=known, specificity=includes, coverage=keysteps; approved 2026-08-11T12:15:08.624514
- [Involvement of δ-secretase in neurodegenerative diseases]: molAOP Builder mapping: medium confidence, other connection; assessment relationship=bidirectional, basis=known, specificity=includes, coverage=minor; approved 2026-08-11T12:42:38.002069
- [Acetylcholine synthesis]: molAOP Builder mapping: medium confidence, other connection; assessment relationship=None, basis=None, specificity=None, coverage=None; approved 2025-10-02T11:08:38
References:
- Martens M et al. (2022) Providing Adverse Outcome Pathways from the AOP-Wiki in a Semantic Web Format to Increase Usability and Accessibility of the Content Appl In Vitro Toxicol. PMID 35388368
- Martens M et al. (2018) Introducing WikiPathways as a Data-Source to Support Adverse Outcome Pathways for Regulatory Risk Assessment of Chemicals and Nanomaterials Front Genet. PMID 30622555